3-(3-indolyl)acrylic acid (cpd23008) in ModelSEED biochemistry

formula C11H8NO2, charge -1, mass 187.0; SMILES O=C([O-])/C=C/c1c[nH]c2ccccc12; InChIKey PLVPPLCLBIEYEA-AATRIKPKSA-M

Synonyms: (2E)-3-(1H-indol-3-yl)prop-2-enoate; (E)-3-(indol-3-yl)acrylate; 3-(indol-3-yl)acrylate; 3-(indol-3-yl)acrylic acid; 3-indoleacrylate; 3-indoleacrylic acid; 3-indolylacrylic acid; trans-3-indoleacrylic acid

MetaCyc CPD-11578; ChEBI 131929

Formed in:
- 3-(indol-3-yl)acryloyl-CoA + (R)-3-(indol-3-yl)lactate <=> 3-(3-indolyl)acrylic acid + (R)-3-(indol-3-yl)lactoyl-CoA (rxn43343)
- ETF-Oxidized + indole-3-propionate <=> 3-(3-indolyl)acrylic acid + ETF-Reduced (rxn45361)
- L-Tryptophan <=> NH3 + 3-(3-indolyl)acrylic acid (rxn46130, EC 4.3.1.31)
- H+ + indole-3-propionate + oxidized [electron-transfer flavoprotein] <=> Reduced electron-transferring flavoprotein + 3-(3-indolyl)acrylic acid (rxn54800)